Organism: Homo sapiens
Modification: dephosphorylation

Substrates and sites (the sources may list a subunit or partner of the modifying enzyme):
MAPK1: Tyr187 [DEPOD, HPRD, SIGNOR; PMID 10206983, 10702794, 16226275]
MAPK14: Tyr182 [SIGNOR; PMID 10206983]

Enzyme: PTPN7
Protein name: Tyrosine-protein phosphatase non-receptor type 7